Organism: Homo sapiens

Subunits
Conserved oligomeric Golgi complex subunit 5 (COG5, UniProt Q9UP83). Required for normal Golgi function.
Conserved oligomeric Golgi complex subunit 6 (COG6, UniProt Q9Y2V7). Required for normal Golgi function.
Conserved oligomeric Golgi complex subunit 7 (COG7, UniProt P83436). Required for normal Golgi function.
Conserved oligomeric Golgi complex subunit 8 (COG8, UniProt Q96MW5). Required for normal Golgi function.

Enzyme or complex: Tetrameric COG subcomplex